Class: enzyme

Members:
ASH1 like histone lysine methyltransferase: ASH1L (ASH1 like histone lysine methyltransferase)
DOT1 like histone lysine methyltransferase: DOT1L (DOT1 like histone lysine methyltransferase)
euchromatic histone lysine methyltransferase 1: EHMT1 (euchromatic histone lysine methyltransferase 1)
euchromatic histone lysine methyltransferase 2: EHMT2 (euchromatic histone lysine methyltransferase 2)
enhancer of zeste 1 polycomb repressive complex 2 subunit: EZH1 (enhancer of zeste 1 polycomb repressive complex 2 subunit)
enhancer of zeste 2 polycomb repressive complex 2 subunit: EZH2 (enhancer of zeste 2 polycomb repressive complex 2 subunit)
lysine methyltransferase 2B: KMT2B (lysine methyltransferase 2B)
lysine methyltransferase 2A: KMT2A (lysine methyltransferase 2A)
lysine methyltransferase 2C: KMT2C (lysine methyltransferase 2C)
lysine methyltransferase 2D: KMT2D (lysine methyltransferase 2D)
lysine methyltransferase 2E (inactive): KMT2E (lysine methyltransferase 2E (inactive))
lysine methyltransferase 5A: KMT5A (lysine methyltransferase 5A)
lysine methyltransferase 5B: KMT5B (lysine methyltransferase 5B)
lysine methyltransferase 5C: KMT5C (lysine methyltransferase 5C)
nuclear receptor binding SET domain protein 1: NSD1 (nuclear receptor binding SET domain protein 1)
nuclear receptor binding SET domain protein 2: NSD2 (nuclear receptor binding SET domain protein 2)
PR/SET domain 2: PRDM2 (PR/SET domain 2)
SET domain containing 1A, histone lysine methyltransferase: SETD1A (SET domain containing 1A, histone lysine methyltransferase)
SET domain containing 1B, histone lysine methyltransferase: SETD1B (SET domain containing 1B, histone lysine methyltransferase)
SET domain containing 2, histone lysine methyltransferase: SETD2 (SET domain containing 2, histone lysine methyltransferase)
SET domain containing 7, histone lysine methyltransferase: SETD7 (SET domain containing 7, histone lysine methyltransferase)
SET domain bifurcated histone lysine methyltransferase 1: SETDB1 (SET domain bifurcated histone lysine methyltransferase 1)
SET domain bifurcated histone lysine methyltransferase 2: SETDB2 (SET domain bifurcated histone lysine methyltransferase 2)
SET and MYND domain containing 2: SMYD2 (SET and MYND domain containing 2)
SET and MYND domain containing 3: SMYD3 (SET and MYND domain containing 3)
SUV39H1 histone lysine methyltransferase: SUV39H1 (SUV39H1 histone lysine methyltransferase)
SUV39H2 histone lysine methyltransferase: SUV39H2 (SUV39H2 histone lysine methyltransferase)

Target family: Histone methyltransferases (HMTs)